iECP_1309: Transport, Inner Membrane (part 1 of 2)
Organism: Escherichia coli 536
325 reactions and 230 genes.

1. 1,2 diacylglycerol transport via flipping (periplasm to cytoplasm, n-C12:0) (12DGR120tipp)
   1,2-Diacyl-sn-glycerol (didodecanoyl, n-C12:0) [periplasm] -> 1,2-Diacyl-sn-glycerol (didodecanoyl, n-C12:0) [cytosol]

2. 1,2 diacylglycerol transport via flipping (periplasm to cytoplasm, n-C14:0) (12DGR140tipp)
   1,2-Diacyl-sn-glycerol (ditetradecanoyl, n-C14:0) [periplasm] -> 1,2-Diacyl-sn-glycerol (ditetradecanoyl, n-C14:0) [cytosol]

3. 1,2 diacylglycerol transport via flipping (periplasm to cytoplasm, n-C14:1) (12DGR141tipp)
   1,2-Diacyl-sn-glycerol (ditetradec-7-enoyl, n-C14:1) [periplasm] -> 1,2-Diacyl-sn-glycerol (ditetradec-7-enoyl, n-C14:1) [cytosol]

4. 1,2 diacylglycerol transport via flipping (periplasm to cytoplasm, n-C16:0) (12DGR160tipp)
   1,2-Diacyl-sn-glycerol (dihexadecanoyl, n-C16:0) [periplasm] -> 1,2-Diacyl-sn-glycerol (dihexadecanoyl, n-C16:0) [cytosol]

5. 1,2 diacylglycerol transport via flipping (periplasm to cytoplasm, n-C16:1) (12DGR161tipp)
   1,2-Diacyl-sn-glycerol (dihexadec-9-enoyl, n-C16:1) [periplasm] -> 1,2-Diacyl-sn-glycerol (dihexadec-9-enoyl, n-C16:1) [cytosol]

6. 2-Acyl-sn-glycero-3-phosphoethanolamine (n-C14:0) transporter via facilitated diffusion (periplasm) (2AGPE140tipp)
   2-Acyl-sn-glycero-3-phosphoethanolamine (n-C14:0) [periplasm] -> 2-Acyl-sn-glycero-3-phosphoethanolamine (n-C14:0) [cytosol]
   Genes: ECP_2848

7. 2-Acyl-sn-glycero-3-phosphoethanolamine (n-C14:1) transporter via facilitated diffusion (periplasm) (2AGPE141tipp)
   2-Acyl-sn-glycero-3-phosphoethanolamine (n-C14:1) [periplasm] -> 2-Acyl-sn-glycero-3-phosphoethanolamine (n-C14:1) [cytosol]
   Genes: ECP_2848

8. 1,2 diacylglycerol transport via flipping (periplasm to cytoplasm, n-C18:0) (12DGR180tipp)
   1,2-Diacyl-sn-glycerol (dioctadecanoyl, n-C18:0) [periplasm] -> 1,2-Diacyl-sn-glycerol (dioctadecanoyl, n-C18:0) [cytosol]

9. 1,2 diacylglycerol transport via flipping (periplasm to cytoplasm, n-C18:1) (12DGR181tipp)
   1,2-Diacyl-sn-glycerol (dioctadec-11-enoyl, n-C18:1) [periplasm] -> 1,2-Diacyl-sn-glycerol (dioctadec-11-enoyl, n-C18:1) [cytosol]

10. (R)-Propane-1,2-diol facilitated transport (periplasm) (12PPDRtpp)
   (R)-Propane-1,2-diol [periplasm] <-> (R)-Propane-1,2-diol [cytosol]

11. 2-Acyl-sn-glycero-3-phosphoethanolamine (n-C16:0) transporter via facilitated diffusion (periplasm) (2AGPE160tipp)
   2-Acyl-sn-glycero-3-phosphoethanolamine (n-C16:0) [periplasm] -> 2-Acyl-sn-glycero-3-phosphoethanolamine (n-C16:0) [cytosol]
   Genes: ECP_2848

12. 2-Acyl-sn-glycero-3-phosphoethanolamine (n-C16:1) transporter via facilitated diffusion (periplasm) (2AGPE161tipp)
   2-Acyl-sn-glycero-3-phosphoethanolamine (n-C16:1) [periplasm] -> 2-Acyl-sn-glycero-3-phosphoethanolamine (n-C16:1) [cytosol]
   Genes: ECP_2848

13. 2-Acyl-sn-glycero-3-phosphoethanolamine (n-C18:0) transporter via facilitated diffusion (periplasm) (2AGPE180tipp)
   2-Acyl-sn-glycero-3-phosphoethanolamine (n-C18:0) [periplasm] -> 2-Acyl-sn-glycero-3-phosphoethanolamine (n-C18:0) [cytosol]
   Genes: ECP_2848

14. (S)-Propane-1,2-diol facilitated transport (periplasm) (12PPDStpp)
   (S)-Propane-1,2-diol [periplasm] <-> (S)-Propane-1,2-diol [cytosol]

15. 2-Acyl-sn-glycero-3-phosphoethanolamine (n-C18:1) transporter via facilitated diffusion (periplasm) (2AGPE181tipp)
   2-Acyl-sn-glycero-3-phosphoethanolamine (n-C18:1) [periplasm] -> 2-Acyl-sn-glycero-3-phosphoethanolamine (n-C18:1) [cytosol]
   Genes: ECP_2848

16. 1,4-alpha-D-glucan transport via ABC system (periplasm) (14GLUCANabcpp)
   1,4-alpha-D-glucan [periplasm] + ATP [cytosol] + H2O [cytosol] -> 1,4-alpha-D-glucan [cytosol] + ADP [cytosol] + H+ [cytosol] + Phosphate [cytosol]
   Genes: ECP_4252 and ECP_4251 and ECP_4250 and ECP_4253

17. 2,3-diaminopropionate transport in via proton symport (23DAPPAt2pp)
   2,3-diaminopropionate [periplasm] + H+ [periplasm] -> 2,3-diaminopropionate [cytosol] + H+ [cytosol]

18. 2-Acyl-sn-glycero-3-phosphoglycerol (n-C12:0) transporter via facilitated diffusion (periplasm) (2AGPG120tipp)
   2-Acyl-sn-glycero-3-phosphoglycerol (n-C12:0) [periplasm] -> 2-Acyl-sn-glycero-3-phosphoglycerol (n-C12:0) [cytosol]
   Genes: ECP_2848

19. 2-Acyl-sn-glycero-3-phosphoglycerol (n-C14:0) transporter via facilitated diffusion (periplasm) (2AGPG140tipp)
   2-Acyl-sn-glycero-3-phosphoglycerol (n-C14:0) [periplasm] -> 2-Acyl-sn-glycero-3-phosphoglycerol (n-C14:0) [cytosol]
   Genes: ECP_2848

20. 2-Acyl-sn-glycero-3-phosphoglycerol (n-C14:1) transporter via facilitated diffusion (periplasm) (2AGPG141tipp)
   2-Acyl-sn-glycero-3-phosphoglycerol (n-C14:1) [periplasm] -> 2-Acyl-sn-glycero-3-phosphoglycerol (n-C14:1) [cytosol]
   Genes: ECP_2848

21. 2-Acyl-sn-glycero-3-phosphoglycerol (n-C16:0) transporter via facilitated diffusion (periplasm) (2AGPG160tipp)
   2-Acyl-sn-glycero-3-phosphoglycerol (n-C16:0) [periplasm] -> 2-Acyl-sn-glycero-3-phosphoglycerol (n-C16:0) [cytosol]
   Genes: ECP_2848

22. 2-Acyl-sn-glycero-3-phosphoglycerol (n-C16:1) transporter via facilitated diffusion (periplasm) (2AGPG161tipp)
   2-Acyl-sn-glycero-3-phosphoglycerol (n-C16:1) [periplasm] -> 2-Acyl-sn-glycero-3-phosphoglycerol (n-C16:1) [cytosol]
   Genes: ECP_2848

23. 2-Acyl-sn-glycero-3-phosphoglycerol (n-C18:0) transporter via facilitated diffusion (periplasm) (2AGPG180tipp)
   2-Acyl-sn-glycero-3-phosphoglycerol (n-C18:0) [periplasm] -> 2-Acyl-sn-glycero-3-phosphoglycerol (n-C18:0) [cytosol]
   Genes: ECP_2848

24. 2-Acyl-sn-glycero-3-phosphoglycerol (n-C18:1) transporter via facilitated diffusion (periplasm) (2AGPG181tipp)
   2-Acyl-sn-glycero-3-phosphoglycerol (n-C18:1) [periplasm] -> 2-Acyl-sn-glycero-3-phosphoglycerol (n-C18:1) [cytosol]
   Genes: ECP_2848

25. 2-Acyl-sn-glycero-3-phosphatidate (n-C12:0) transporter via facilitated diffusion (periplasm) (2AGPA120tipp)
   2-dodecanoyl-sn-glycerol 3-phosphate [periplasm] -> 2-dodecanoyl-sn-glycerol 3-phosphate [cytosol]
   Genes: ECP_2848

26. 2-Acyl-sn-glycero-3-phosphatidate (n-C14:0) transporter via facilitated diffusion (periplasm) (2AGPA140tipp)
   2-tetradecanoyl-sn-glycerol 3-phosphate [periplasm] -> 2-tetradecanoyl-sn-glycerol 3-phosphate [cytosol]
   Genes: ECP_2848

27. 2-Acyl-sn-glycero-3-phosphatidate (n-C14:1) transporter via facilitated diffusion (periplasm) (2AGPA141tipp)
   2-tetradec-7-enoyl-sn-glycerol 3-phosphate [periplasm] -> 2-tetradec-7-enoyl-sn-glycerol 3-phosphate [cytosol]
   Genes: ECP_2848

28. 2-Acyl-sn-glycero-3-phosphatidate (n-C16:0) transporter via facilitated diffusion (periplasm) (2AGPA160tipp)
   2-hexadecanoyl-sn-glycerol 3-phosphate [periplasm] -> 2-hexadecanoyl-sn-glycerol 3-phosphate [cytosol]
   Genes: ECP_2848

29. 2-Acyl-sn-glycero-3-phosphatidate (n-C16:1) transporter via facilitated diffusion (periplasm) (2AGPA161tipp)
   2-hexadec-9-enoyl-sn-glycerol 3-phosphate [periplasm] -> 2-hexadec-9-enoyl-sn-glycerol 3-phosphate [cytosol]
   Genes: ECP_2848

30. 2-Acyl-sn-glycero-3-phosphatidate (n-C18:0) transporter via facilitated diffusion (periplasm) (2AGPA180tipp)
   2-octadecanoyl-sn-glycerol 3-phosphate [periplasm] -> 2-octadecanoyl-sn-glycerol 3-phosphate [cytosol]
   Genes: ECP_2848

31. 2-Acyl-sn-glycero-3-phosphatidate (n-C18:1) transporter via facilitated diffusion (periplasm) (2AGPA181tipp)
   2-octadec-11-enoyl-sn-glycerol 3-phosphate [periplasm] -> 2-octadec-11-enoyl-sn-glycerol 3-phosphate [cytosol]
   Genes: ECP_2848

32. 2-Acyl-sn-glycero-3-phosphoethanolamine (n-C12:0) transporter via facilitated diffusion (periplasm) (2AGPE120tipp)
   2-Acyl-sn-glycero-3-phosphoethanolamine (n-C12:0) [periplasm] -> 2-Acyl-sn-glycero-3-phosphoethanolamine (n-C12:0) [cytosol]
   Genes: ECP_2848

33. 3-hydroxypropionate transport via proton symport (periplasm) (3HPPtpp)
   3-Hydroxypropanoate [cytosol] + H+ [cytosol] -> 3-Hydroxypropanoate [periplasm] + H+ [periplasm]

34. Acetoacetate transport via proton symport  (periplasm) (ACACt2pp)
   Acetoacetate [periplasm] + H+ [periplasm] <-> Acetoacetate [cytosol] + H+ [cytosol]
   Genes: ECP_2267

35. 5-Dehydro-D-gluconate transport via proton symport, reversible (periplasm) (5DGLCNt2rpp)
   5-Dehydro-D-gluconate [periplasm] + H+ [periplasm] <-> 5-Dehydro-D-gluconate [cytosol] + H+ [cytosol]
   Genes: ECP_4514

36. Acetaldehyde reversible transport (periplasm) (ACALDtpp)
   Acetaldehyde [periplasm] <-> Acetaldehyde [cytosol]
   Genes: none (spontaneous)

37. 5-Methylthio-D-ribose transport via proton symport (periplasm) (5MTRtpp)
   5-Methylthio-D-ribose [cytosol] + H+ [cytosol] -> 5-Methylthio-D-ribose [periplasm] + H+ [periplasm]

38. N-Acetyl-D-glucosamine transport via PEP:Pyr PTS  (periplasm) (ACGAptspp)
   N-Acetyl-D-glucosamine [periplasm] + Phosphoenolpyruvate [cytosol] -> N-Acetyl-D-glucosamine 6-phosphate [cytosol] + Pyruvate [cytosol]
   Genes: (ECP_2441 and ECP_1093 and ECP_2439 and ECP_2440) or (ECP_0691 and ECP_2439 and ECP_2440)

39. Pyruvate reversible transport via proton symport (periplasm) (PYRt2rpp)
   H+ [periplasm] + Pyruvate [periplasm] <-> H+ [cytosol] + Pyruvate [cytosol]

40. N-acetyl-D-mannosamine transport via PTS  (periplasm) (ACMANAptspp)
   N-Acetyl-D-mannosamine [periplasm] + Phosphoenolpyruvate [cytosol] -> N-Acetyl-D-mannosamine 6-phosphate [cytosol] + Pyruvate [cytosol]
   Genes: ECP_1760 and ECP_1761 and ECP_1762 and ECP_2439 and ECP_2440

41. N-acetylmuramate transport via PEP:Pyr PTS (periplasm) (ACMUMptspp)
   N-Acetylmuramate [periplasm] + Phosphoenolpyruvate [cytosol] -> N-acetylmuramate 6-phosphate [cytosol] + Pyruvate [cytosol]
   Genes: ECP_2441 and ECP_2451 and ECP_2439 and ECP_2440

42. N-acetylneuraminate proton symport (periplasm) (ACNAMt2pp)
   N-Acetylneuraminate [periplasm] + H+ [periplasm] -> N-Acetylneuraminate [cytosol] + H+ [cytosol]
   Genes: ECP_3307

43. O-Acetyl-L-serine export via facilitated transport (ACSERtpp)
   O-Acetyl-L-serine [cytosol] -> O-Acetyl-L-serine [periplasm]
   Genes: ECP_2580 or ECP_1519

44. Acetate reversible transport via proton symport (periplasm) (ACt2rpp)
   Acetate [periplasm] + H+ [periplasm] <-> Acetate [cytosol] + H+ [cytosol]

45. Na+/Acetate symport (periplasm) (ACt4pp)
   Acetate [periplasm] + Sodium [periplasm] -> Acetate [cytosol] + Sodium [cytosol]
   Genes: ECP_4299

46. Adenine transport via proton symport (reversible) (periplasm) (ADEt2rpp)
   Adenine [periplasm] + H+ [periplasm] <-> Adenine [cytosol] + H+ [cytosol]
   Genes: ECP_3752 or ECP_3870

47. Adenosine transport in via proton symport (periplasm) (ADNt2pp_copy1)
   Adenosine [periplasm] + H+ [periplasm] -> Adenosine [cytosol] + H+ [cytosol]
   Genes: ECP_2958 or ECP_2418

48. Adenosine transport in via proton symport (periplasm) (ADNt2pp_copy2)
   Adenosine [periplasm] + H+ [periplasm] <-> Adenosine [cytosol] + H+ [cytosol]
   Genes: ECP_2429

49. 2-oxoglutarate reversible transport via symport (periplasm) (AKGt2rpp)
   2-Oxoglutarate [periplasm] + H+ [periplasm] <-> 2-Oxoglutarate [cytosol] + H+ [cytosol]
   Genes: ECP_2589

50. D-alanyl-D-alanine (DalaDala) transport via ABC system (periplasm) (ALAALAabcpp)
   D-Alanyl-D-alanine [periplasm] + ATP [cytosol] + H2O [cytosol] -> ADP [cytosol] + D-Alanyl-D-alanine [cytosol] + H+ [cytosol] + Phosphate [cytosol]
   Genes: ECP_3646 and ECP_3644 and ECP_3643 and ECP_3642 and ECP_3641

51. Adenosylcobalamin transport via ABC system (periplasm) (ADOCBLabcpp)
   Adenosylcobalamin [periplasm] + ATP [cytosol] + H2O [cytosol] -> Adenosylcobalamin [cytosol] + ADP [cytosol] + H+ [cytosol] + Phosphate [cytosol]
   Genes: ECP_1659 and ECP_1657 and ECP_0168

52. L-alanine transport via ABC system (periplasm) (ALAabcpp)
   L-Alanine [periplasm] + ATP [cytosol] + H2O [cytosol] -> ADP [cytosol] + L-Alanine [cytosol] + H+ [cytosol] + Phosphate [cytosol]
   Genes: ECP_3547 and ECP_3548 and ECP_3550 and ECP_3553 and ECP_3549

53. L-alanine transport in via proton symport (periplasm) (ALAt2pp_copy2)
   L-Alanine [periplasm] + H+ [periplasm] <-> L-Alanine [cytosol] + H+ [cytosol]

54. L-alanine transport in via proton symport (periplasm) (ALAt2pp_copy1)
   L-Alanine [periplasm] + H+ [periplasm] -> L-Alanine [cytosol] + H+ [cytosol]
   Genes: ECP_4462

55. L-alanine transport in via sodium symport (periplasm) (ALAt4pp)
   L-Alanine [periplasm] + Sodium [periplasm] -> L-Alanine [cytosol] + Sodium [cytosol]
   Genes: ECP_0008

56. Allantoin transport in via proton symport (periplasm) (ALLTNt2rpp)
   Allantoin [periplasm] + H+ [periplasm] <-> Allantoin [cytosol] + H+ [cytosol]
   Genes: ECP_0571

57. D-allose transport via ABC system (periplasm) (ALLabcpp)
   D-Allose [periplasm] + ATP [cytosol] + H2O [cytosol] -> ADP [cytosol] + D-Allose [cytosol] + H+ [cytosol] + Phosphate [cytosol]
   Genes: ECP_4330 and ECP_4331 and alsC

58. L-aspartate transport via ABC system (periplasm) (ASPabcpp), EC 3.6.3.21
   L-Aspartate [periplasm] + ATP [cytosol] + H2O [cytosol] -> ADP [cytosol] + L-Aspartate [cytosol] + H+ [cytosol] + Phosphate [cytosol]
   Genes: ECP_0678 and ECP_0677 and ECP_0676 and ECP_0675

59. L-aspartate transport in via proton symport (periplasm) (ASPt2pp_copy2)
   L-Aspartate [periplasm] + H+ [periplasm] <-> L-Aspartate [cytosol] + H+ [cytosol]

60. Aspartate transport via proton symport (2 H) (periplasm) (ASPt2_2pp)
   L-Aspartate [periplasm] + 2 H+ [periplasm] -> L-Aspartate [cytosol] + 2 H+ [cytosol]
   Genes: ECP_3628

61. L-asparate transport via proton symport (3 H) (periplasm) (ASPt2_3pp)
   L-Aspartate [periplasm] + 3 H+ [periplasm] -> L-Aspartate [cytosol] + 3 H+ [cytosol]
   Genes: ECP_4382 or ECP_4365

62. L-aspartate transport in via proton symport (periplasm) (ASPt2pp_copy1)
   L-Aspartate [periplasm] + H+ [periplasm] -> L-Aspartate [cytosol] + H+ [cytosol]
   Genes: ECP_4310

63. Beta-alanine transport in via proton symport (periplasm) (BALAt2pp)
   Beta-Alanine [periplasm] + H+ [periplasm] -> Beta-Alanine [cytosol] + H+ [cytosol]
   Genes: ECP_4462

64. Biotin transport via proton symport (periplasm) (BTNt2ipp)
   Biotin [periplasm] + H+ [periplasm] -> Biotin [cytosol] + H+ [cytosol]

65. Butanesulfonate transport via ABC system (periplasm) (BUTSO3abcpp)
   ATP [cytosol] + Butanesulfonate [periplasm] + H2O [cytosol] -> ADP [cytosol] + Butanesulfonate [cytosol] + H+ [cytosol] + Phosphate [cytosol]
   Genes: (ECP_0948 and ECP_0945 and ECP_0946) or (tauA and ECP_0429 and ECP_0430)

66. Butyrate transport via proton symport, reversible (periplasm) (BUTt2rpp)
   Butyrate (n-C4:0) [periplasm] + H+ [periplasm] <-> Butyrate (n-C4:0) [cytosol] + H+ [cytosol]
   Genes: ECP_2267

67. L-Cysteinylglycine (Cys-Gly) transport via ABC system (periplasm) (CGLYabcpp)
   ATP [cytosol] + Cys Gly [periplasm] + H2O [cytosol] -> ADP [cytosol] + Cys Gly [cytosol] + H+ [cytosol] + Phosphate [cytosol]
   Genes: ECP_3646 and ECP_3644 and ECP_3643 and ECP_3642 and ECP_3641

68. Choline transport via ABC system (periplasm) (CHLabcpp)
   ATP [cytosol] + Choline [periplasm] + H2O [cytosol] -> ADP [cytosol] + Choline [cytosol] + H+ [cytosol] + Phosphate [cytosol]
   Genes: ECP_2167 and ECP_2168 and ECP_2169 and ECP_2170

69. Choline transport via proton symport (periplasm) (CHLt2pp)
   Choline [periplasm] + H+ [periplasm] -> Choline [cytosol] + H+ [cytosol]
   Genes: ECP_0390

70. Chitobiose transport via PEP:Pyr PTS (periplasm) (CHTBSptspp)
   N,N'-diacetylchitobiose [periplasm] + Phosphoenolpyruvate [cytosol] -> Diacetylchitobiose-6-phosphate [cytosol] + Pyruvate [cytosol]
   Genes: ECP_2440

71. Cobinamide transport via ABC system (uptake, periplasm) (CBIuabcpp), EC 3.6.3.33
   ATP [cytosol] + Cobinamide [periplasm] + H2O [cytosol] -> ADP [cytosol] + Cobinamide [cytosol] + H+ [cytosol] + Phosphate [cytosol]
   Genes: ECP_1659 and ECP_1657 and ECP_0168

72. Cob(1)alamin transport via ABC system (periplasm) (CBL1abcpp), EC 3.6.3.33
   ATP [cytosol] + Cob(I)alamin [periplasm] + H2O [cytosol] -> ADP [cytosol] + Cob(I)alamin [cytosol] + H+ [cytosol] + Phosphate [cytosol]
   Genes: ECP_1659 and ECP_1657 and ECP_0168

73. Aerobactin transport via ABC system (periplasm) (ARBTNabcpp)
   Aerobactin [periplasm] + ATP [cytosol] + H2O [cytosol] -> ADP [cytosol] + Aerobactin [cytosol] + H+ [cytosol] + Phosphate [cytosol]
   Genes: ECP_0163 and ECP_0161 and ECP_0162

74. CO2 transporter via diffusion (periplasm) (CO2tpp)
   CO2 [periplasm] <-> CO2 [cytosol]
   Genes: none (spontaneous)

75. Arbutin transport via PEP:Pyr PTS (periplasm) (ARBTptspp)
   Arbutin [periplasm] + Phosphoenolpyruvate [cytosol] -> Arbutin 6-phosphate [cytosol] + Pyruvate [cytosol]
   Genes: (ECP_3921 and ECP_2439 and ECP_2440) or (ECP_2676 and ECP_2439 and ECP_2440)

76. Coprogen transport via ABC system (periplasm) (CPGNabcpp)
   ATP [cytosol] + Coprogen [periplasm] + H2O [cytosol] -> ADP [cytosol] + Coprogen [cytosol] + H+ [cytosol] + Phosphate [cytosol]
   Genes: ECP_0163 and ECP_0161 and ECP_0162

77. D-cysteine uptake via ABC system (periplasm) (CYSDabcpp)
   ATP [cytosol] + D-Cysteine [periplasm] + H2O [cytosol] -> ADP [cytosol] + D-Cysteine [cytosol] + H+ [cytosol] + Phosphate [cytosol]

78. L-carnitine transport via ABC system (periplasm) (CRNabcpp)
   ATP [cytosol] + L-Carnitine [periplasm] + H2O [cytosol] -> ADP [cytosol] + L-Carnitine [cytosol] + H+ [cytosol] + Phosphate [cytosol]
   Genes: ECP_2643 and ECP_2644 and ECP_2645

79. L-carnitine outward transport (H+ antiport) (CRNt2rpp)
   L-Carnitine [periplasm] + H+ [periplasm] <-> L-Carnitine [cytosol] + H+ [cytosol]
   Genes: ECP_4354

80. Cytidine transport in via proton symport (periplasm) (CYTDt2pp_copy1)
   Cytidine [periplasm] + H+ [periplasm] -> Cytidine [cytosol] + H+ [cytosol]
   Genes: ECP_2418 or ECP_2958

81. Cytidine transport in via proton symport (periplasm) (CYTDt2pp_copy2)
   Cytidine [periplasm] + H+ [periplasm] <-> Cytidine [cytosol] + H+ [cytosol]
   Genes: ECP_2429

82. Carnitine/butyrobetaine antiporter (periplasm) (CRNt7pp)
   L-Carnitine [periplasm] + Gamma-butyrobetaine [cytosol] -> L-Carnitine [cytosol] + Gamma-butyrobetaine [periplasm]
   Genes: ECP_0040

83. D-lactate transport via proton symport (periplasm) (D_LACt2pp)
   H+ [periplasm] + D-Lactate [periplasm] <-> H+ [cytosol] + D-Lactate [cytosol]
   Genes: ECP_3052

84. Cytosine transport in via proton symport (periplasm) (CSNt2pp)
   Cytosine [periplasm] + H+ [periplasm] -> Cytosine [cytosol] + H+ [cytosol]
   Genes: ECP_0411

85. Crotonobetaine transport via ABC system (periplasm) (CTBTabcpp)
   ATP [cytosol] + Crotonobetaine [periplasm] + H2O [cytosol] -> ADP [cytosol] + Crotonobetaine [cytosol] + H+ [cytosol] + Phosphate [cytosol]
   Genes: ECP_2643 and ECP_2644 and ECP_2645

86. Cronobetaine outward transport (H+ antiport) (CTBTt2rpp)
   Crotonobetaine [periplasm] + H+ [periplasm] <-> Crotonobetaine [cytosol] + H+ [cytosol]
   Genes: ECP_4354

87. Deoxyadenosine transport in via proton symport (periplasm) (DADNt2pp)
   Deoxyadenosine [periplasm] + H+ [periplasm] -> Deoxyadenosine [cytosol] + H+ [cytosol]
   Genes: ECP_2958 or ECP_2418

88. D-alanine transport in via proton symport (periplasm) (DALAt2pp)
   D-Alanine [periplasm] + H+ [periplasm] -> D-Alanine [cytosol] + H+ [cytosol]
   Genes: ECP_4462

89. M-diaminopimelic acid ABC transport (periplasm) (DAPabcpp)
   Meso-2,6-Diaminoheptanedioate [periplasm] + ATP [cytosol] + H2O [cytosol] -> Meso-2,6-Diaminoheptanedioate [cytosol] + ADP [cytosol] + H+ [cytosol] + Phosphate [cytosol]

90. Deoxycytidine transport in via proton symport (periplasm) (DCYTt2pp)
   Deoxycytidine [periplasm] + H+ [periplasm] -> Deoxycytidine [cytosol] + H+ [cytosol]
   Genes: ECP_2418 or ECP_2958

91. 2-dehydro-3-deoxy-D-gluconate transport via proton symport, reversible (periplasm) (DDGLCNt2rpp)
   2-Dehydro-3-deoxy-D-gluconate [periplasm] + H+ [periplasm] <-> 2-Dehydro-3-deoxy-D-gluconate [cytosol] + H+ [cytosol]
   Genes: ECP_4119

92. Deoxyguanosine transport in via proton symport (periplasm) (DGSNt2pp)
   Deoxyguanosine [periplasm] + H+ [periplasm] -> Deoxyguanosine [cytosol] + H+ [cytosol]
   Genes: ECP_2958

93. L-ascorbate transport via PEP:Pyr PTS (periplasm) (ASCBptspp)
   L-Ascorbate [periplasm] + Phosphoenolpyruvate [cytosol] -> L-ascorbate-6-phosphate [cytosol] + Pyruvate [cytosol]
   Genes: ECP_2439 and ECP_2440 and ECP_4440 and ECP_4439 and ECP_4438

94. Dihydroxyacetone transport via facilitated diffusion (periplasm) (DHAtpp)
   Dihydroxyacetone [periplasm] <-> Dihydroxyacetone [cytosol]

95. Dimethyl sulfoxide transport via diffusion (periplasm) (DMSOtpp)
   Dimethyl sulfoxide [periplasm] <-> Dimethyl sulfoxide [cytosol]
   Genes: none (spontaneous)

96. D-serine transport in via proton symport (periplasm) (DSERt2pp)
   H+ [periplasm] + D-Serine [periplasm] -> H+ [cytosol] + D-Serine [cytosol]
   Genes: ECP_4462

97. Deoxyuridine transport in via proton symport (periplasm) (DURIt2pp)
   Deoxyuridine [periplasm] + H+ [periplasm] -> Deoxyuridine [cytosol] + H+ [cytosol]
   Genes: ECP_2958 or ECP_2418

98. L-asparagine transport via ABC system (periplasm) (ASNabcpp)
   L-Asparagine [periplasm] + ATP [cytosol] + H2O [cytosol] -> ADP [cytosol] + L-Asparagine [cytosol] + H+ [cytosol] + Phosphate [cytosol]

99. L-asparagine reversible transport via proton symport (periplasm) (ASNt2rpp)
   L-Asparagine [periplasm] + H+ [periplasm] <-> L-Asparagine [cytosol] + H+ [cytosol]
   Genes: ECP_1454

100. Deoxyinosine transport in via proton symport (periplasm) (DINSt2pp)
   Deoxyinosine [periplasm] + H+ [periplasm] -> Deoxyinosine [cytosol] + H+ [cytosol]
   Genes: ECP_2958

101. Enterochelin transport (secretion) (FEENTERtpp)
   Enterochelin [cytosol] + H+ [periplasm] -> Enterochelin [periplasm] + H+ [cytosol]
   Genes: ECP_0623

102. Ethanolamine transport in via proton symport (ETHAt2pp)
   Ethanolamine [periplasm] + H+ [periplasm] -> Ethanolamine [cytosol] + H+ [cytosol]

103. Ethanesulfonate transport via ABC system (periplasm) (ETHSO3abcpp)
   ATP [cytosol] + Ethanesulfonate [periplasm] + H2O [cytosol] -> ADP [cytosol] + Ethanesulfonate [cytosol] + H+ [cytosol] + Phosphate [cytosol]
   Genes: ECP_0948 and ECP_0945 and ECP_0946

104. Ethanol reversible transport via diffusion (periplasm) (ETOHtrpp)
   Ethanol [periplasm] <-> Ethanol [cytosol]
   Genes: none (spontaneous)

105. Fructose-6-phosphate transport via phosphate antiport (periplasm) (F6Pt6_2pp)
   D-Fructose 6-phosphate [periplasm] + 2 Phosphate [cytosol] -> D-Fructose 6-phosphate [cytosol] + 2 Phosphate [periplasm]
   Genes: ECP_3872

106. Formaldehyde transport via diffusion (periplasm) (FALDtpp)
   Formaldehyde [periplasm] <-> Formaldehyde [cytosol]
   Genes: none (spontaneous)

107. Fructose transport via PEP:Pyr PTS (f6p generating) (periplasm) (FRUpts2pp)
   D-Fructose [periplasm] + Phosphoenolpyruvate [cytosol] -> D-Fructose 6-phosphate [cytosol] + Pyruvate [cytosol]
   Genes: ECP_1760 and ECP_1761 and ECP_1762 and ECP_2439 and ECP_2440

108. D-fructose transport via PEP:Pyr PTS (periplasm) (FRUptspp)
   D-Fructose [periplasm] + Phosphoenolpyruvate [cytosol] -> D-Fructose 1-phosphate [cytosol] + Pyruvate [cytosol]
   Genes: ECP_2207 and ECP_2209 and ECP_2439 and ECP_2440

109. L-fucose transport via proton symport (periplasm) (FUCtpp)
   L-Fucose [periplasm] + H+ [periplasm] <-> L-Fucose [cytosol] + H+ [cytosol]
   Genes: ECP_2784

110. Fumarate transport via proton symport (2 H) (periplasm) (FUMt2_2pp)
   Fumarate [periplasm] + 2 H+ [periplasm] -> Fumarate [cytosol] + 2 H+ [cytosol]
   Genes: ECP_3628

111. Fumarate transport via proton symport (3 H) (periplasm) (FUMt2_3pp)
   Fumarate [periplasm] + 3 H+ [periplasm] -> Fumarate [cytosol] + 3 H+ [cytosol]
   Genes: ECP_4382 or ECP_4365 or ECP_0652

112. Sn-glycerol-3-phosphocholine transport via ABC system (periplasm) (G3PCabcpp)
   ATP [cytosol] + Sn-Glycero-3-phosphocholine [periplasm] + H2O [cytosol] -> ADP [cytosol] + Sn-Glycero-3-phosphocholine [cytosol] + H+ [cytosol] + Phosphate [cytosol]
   Genes: ECP_3545 and ECP_3546 and ECP_3543 and ECP_3544

113. D-glucosamine transport via PEP:Pyr PTS (periplasm) (GAMptspp)
   D-Glucosamine [periplasm] + Phosphoenolpyruvate [cytosol] -> D-Glucosamine 6-phosphate [cytosol] + Pyruvate [cytosol]
   Genes: ECP_1760 and ECP_1761 and ECP_1762 and ECP_2439 and ECP_2440

114. Sn-glycerol-3-phosphoethanolamine transport via ABC system (periplasm) (G3PEabcpp)
   ATP [cytosol] + Sn-Glycero-3-phosphoethanolamine [periplasm] + H2O [cytosol] -> ADP [cytosol] + Sn-Glycero-3-phosphoethanolamine [cytosol] + H+ [cytosol] + Phosphate [cytosol]
   Genes: ECP_3545 and ECP_3546 and ECP_3543 and ECP_3544

115. Sn-glycerol-3-phosphoglycerol transport via ABC system (periplasm) (G3PGabcpp)
   ATP [cytosol] + Glycerophosphoglycerol [periplasm] + H2O [cytosol] -> ADP [cytosol] + Glycerophosphoglycerol [cytosol] + H+ [cytosol] + Phosphate [cytosol]
   Genes: ECP_3545 and ECP_3546 and ECP_3543 and ECP_3544

116. Sn-glycerol-3-phosphoethanolamine transport via ABC system (periplasm) (G3PIabcpp)
   ATP [cytosol] + Sn-Glycero-3-phospho-1-inositol [periplasm] + H2O [cytosol] -> ADP [cytosol] + Sn-Glycero-3-phospho-1-inositol [cytosol] + H+ [cytosol] + Phosphate [cytosol]
   Genes: ECP_3545 and ECP_3546 and ECP_3543 and ECP_3544

117. Sn-glycerol-3-phosphoserine transport via ABC system (periplasm) (G3PSabcpp)
   ATP [cytosol] + Glycerophosphoserine [periplasm] + H2O [cytosol] -> ADP [cytosol] + Glycerophosphoserine [cytosol] + H+ [cytosol] + Phosphate [cytosol]
   Genes: ECP_3545 and ECP_3546 and ECP_3543 and ECP_3544

118. Glucose-6-phosphate transport via phosphate antiport (periplasm) (G6Pt6_2pp)
   D-Glucose 6-phosphate [periplasm] + 2 Phosphate [cytosol] -> D-Glucose 6-phosphate [cytosol] + 2 Phosphate [periplasm]
   Genes: ECP_3872

119. D-gluconate transport via proton symport, reversible (periplasm) (GLCNt2rpp)
   D-Gluconate [periplasm] + H+ [periplasm] <-> D-Gluconate [cytosol] + H+ [cytosol]
   Genes: ECP_3531 or ECP_3501 or ECP_4514

120. D-galactonate transport via proton symport (periplasm) (GALCTNt2pp)
   D-Galactonate [periplasm] + H+ [periplasm] -> D-Galactonate [cytosol] + H+ [cytosol]
   Genes: ECP_3892

121. D-glucarate transport via proton symport, reversible (periplasm) (GLCRt2rpp)
   D-Glucarate [periplasm] + H+ [periplasm] <-> D-Glucarate [cytosol] + H+ [cytosol]
   Genes: ECP_3217 or ECP_2770

122. D-galactarte transport via proton symport, reversible (periplasm) (GALCTt2rpp)
   D-Galactarate [periplasm] + H+ [periplasm] <-> D-Galactarate [cytosol] + H+ [cytosol]
   Genes: ECP_2770 or ECP_3217

123. D-glucuronate transport via proton symport, reversible (periplasm) (GLCURt2rpp)
   D-Glucuronate [periplasm] + H+ [periplasm] <-> D-Glucuronate [cytosol] + H+ [cytosol]
   Genes: ECP_4119 or ECP_3184

124. Galactitol transport via PEP:Pyr PTS (periplasm) (GALTptspp)
   Galactitol [periplasm] + Phosphoenolpyruvate [cytosol] -> Galactitol 1-phosphate [cytosol] + Pyruvate [cytosol]
   Genes: ECP_2132 and ECP_2131 and ECP_2130 and ECP_2439 and ECP_2440

125. D-glucose transport via ABC system (periplasm) (GLCabcpp), EC 3.6.3.17
   ATP [cytosol] + D-Glucose [periplasm] + H2O [cytosol] -> ADP [cytosol] + D-Glucose [cytosol] + H+ [cytosol] + Phosphate [cytosol]
   Genes: ECP_2188 and ECP_2189 and ECP_2187

126. D-glucose transport via PEP:Pyr PTS (periplasm) (GLCptspp)
   D-Glucose [periplasm] + Phosphoenolpyruvate [cytosol] -> D-Glucose 6-phosphate [cytosol] + Pyruvate [cytosol]
   Genes: (ECP_2441 and ECP_1565 and ECP_2439 and ECP_2440) or (ECP_2441 and ECP_1093 and ECP_2439 and ECP_2440) or (ECP_1760 and ECP_1761 and ECP_1762 and ECP_2439 and ECP_2440)

127. D-galacturonate transport via proton symport, reversible (periplasm) (GALURt2rpp)
   D-Galacturonate [periplasm] + H+ [periplasm] <-> D-Galacturonate [cytosol] + H+ [cytosol]
   Genes: ECP_3184

128. D-glucose transport in via proton symport (periplasm) (GLCt2pp)
   D-Glucose [periplasm] + H+ [periplasm] -> D-Glucose [cytosol] + H+ [cytosol]
   Genes: ECP_2937

129. D-galactose transport via ABC system (periplasm) (GALabcpp), EC 3.6.3.17
   ATP [cytosol] + D-Galactose [periplasm] + H2O [cytosol] -> ADP [cytosol] + D-Galactose [cytosol] + H+ [cytosol] + Phosphate [cytosol]
   Genes: (ECP_2188 and ECP_2189 and ECP_2187) or (ECP_4480 and ECP_4477 and ECP_4478 and ECP_4479)

130. D-galactose transport in via proton symport (periplasm) (GALt2pp)
   D-Galactose [periplasm] + H+ [periplasm] -> D-Galactose [cytosol] + H+ [cytosol]
   Genes: ECP_2937

131. D-Glucosamine 6-phosphate transport via phosphate antiport (periplasm) (GAM6Pt6_2pp)
   D-Glucosamine 6-phosphate [periplasm] + 2 Phosphate [cytosol] -> D-Glucosamine 6-phosphate [cytosol] + 2 Phosphate [periplasm]
   Genes: ECP_3872

132. L-glutamine transport via ABC system (periplasm) (GLNabcpp), EC 3.6.3.21
   ATP [cytosol] + L-Glutamine [periplasm] + H2O [cytosol] -> ADP [cytosol] + L-Glutamine [cytosol] + H+ [cytosol] + Phosphate [cytosol]
   Genes: ECP_0825 and ECP_0824 and ECP_0823

133. L-glutamate transport via ABC system (periplasm) (GLUabcpp), EC 3.6.3.21
   ATP [cytosol] + L-Glutamate [periplasm] + H2O [cytosol] -> ADP [cytosol] + L-Glutamate [cytosol] + H+ [cytosol] + Phosphate [cytosol]
   Genes: ECP_0678 and ECP_0677 and ECP_0676 and ECP_0675

134. L-glutamate transport via proton symport, reversible (periplasm) (GLUt2rpp)
   L-Glutamate [periplasm] + H+ [periplasm] <-> L-Glutamate [cytosol] + H+ [cytosol]
   Genes: ECP_4310

135. 4-aminobutyrate/glutamate antiport (periplasm) (GLUABUTt7pp)
   4-Aminobutanoate [cytosol] + L-Glutamate [periplasm] <-> 4-Aminobutanoate [periplasm] + L-Glutamate [cytosol]
   Genes: ECP_1488

136. 4-aminobutyrate transport in via proton symport (periplasm) (ABUTt2pp)
   4-Aminobutanoate [periplasm] + H+ [periplasm] -> 4-Aminobutanoate [cytosol] + H+ [cytosol]
   Genes: ECP_2626

137. Na+/glutamate symport (periplasm) (GLUt4pp)
   L-Glutamate [periplasm] + Sodium [periplasm] -> L-Glutamate [cytosol] + Sodium [cytosol]
   Genes: ECP_3751

138. Glyceraldehyde facilitated diffusion (periplasm) (GLYALDtpp)
   D-Glyceraldehyde [periplasm] <-> D-Glyceraldehyde [cytosol]
   Genes: ECP_4136

139. Glycine betaine transport via ABC system (periplasm) (GLYBabcpp)
   ATP [cytosol] + Glycine betaine [periplasm] + H2O [cytosol] -> ADP [cytosol] + Glycine betaine [cytosol] + H+ [cytosol] + Phosphate [cytosol]
   Genes: ECP_2167 and ECP_2168 and ECP_2169 and ECP_2170

140. Glycine betaine transport via proton symport (periplasm) (GLYBt2pp_copy1)
   Glycine betaine [periplasm] + H+ [periplasm] -> Glycine betaine [cytosol] + H+ [cytosol]
   Genes: ECP_4354

141. Sn-Glycerol 2-phosphate transport via ABC system (periplasm) (GLYC2Pabcpp)
   ATP [cytosol] + Glycerol 2-phosphate [periplasm] + H2O [cytosol] -> ADP [cytosol] + Glycerol 2-phosphate [cytosol] + H+ [cytosol] + Phosphate [cytosol]
   Genes: ECP_3545 and ECP_3546 and ECP_3543 and ECP_3544

142. Sn-Glycerol 3-phosphate transport via ABC system (periplasm) (GLYC3Pabcpp), EC 3.6.3.20
   ATP [cytosol] + Glycerol 3-phosphate [periplasm] + H2O [cytosol] -> ADP [cytosol] + Glycerol 3-phosphate [cytosol] + H+ [cytosol] + Phosphate [cytosol]
   Genes: ECP_3545 and ECP_3546 and ECP_3543 and ECP_3544

143. Glycerol-3-phosphate : phosphate antiporter (periplasm) (GLYC3Pt6pp)
   Glycerol 3-phosphate [periplasm] + Phosphate [cytosol] -> Glycerol 3-phosphate [cytosol] + Phosphate [periplasm]
   Genes: ECP_2282

144. D-glycerate transport via proton symport, reversible (periplasm) (GLYCAt2rpp)
   (R)-Glycerate [periplasm] + H+ [periplasm] <-> (R)-Glycerate [cytosol] + H+ [cytosol]
   Genes: ECP_2770 or ECP_3217

145. Guanosine transport in via proton symport (periplasm) (GSNt2pp)
   Guanosine [periplasm] + H+ [periplasm] -> Guanosine [cytosol] + H+ [cytosol]
   Genes: ECP_2958

146. Glycolate transport via proton symport, reversible (periplasm) (GLYCLTt2rpp)
   Glycolate [periplasm] + H+ [periplasm] <-> Glycolate [cytosol] + H+ [cytosol]
   Genes: ECP_3052

147. Glycolate transport via sodium symport (periplasm) (GLYCLTt4pp)
   Glycolate [periplasm] + Sodium [periplasm] -> Glycolate [cytosol] + Sodium [cytosol]
   Genes: ECP_4299

148. Glycerol transport via channel (periplasm) (GLYCtpp)
   Glycerol [cytosol] <-> Glycerol [periplasm]
   Genes: ECP_4136 (can also be spontaneous)

149. Glycine transport in via proton symport (periplasm) (GLYt2pp_copy1)
   Glycine [periplasm] + H+ [periplasm] -> Glycine [cytosol] + H+ [cytosol]
   Genes: ECP_4462

150. Glycine transport in via proton symport (periplasm) (GLYt2pp_copy2)
   Glycine [periplasm] + H+ [periplasm] <-> Glycine [cytosol] + H+ [cytosol]

151. Guanine transport in via proton symport (periplasm) (GUAt2pp)
   Guanine [periplasm] + H+ [periplasm] -> Guanine [cytosol] + H+ [cytosol]
   Genes: ECP_3752

152. Guanine transport via diffusion (periplasm) (GUAtpp)
   Guanine [periplasm] <-> Guanine [cytosol]

153. Glycine transport in via sodium symport (periplasm) (GLYt4pp)
   Glycine [periplasm] + Sodium [periplasm] -> Glycine [cytosol] + Sodium [cytosol]
   Genes: ECP_0008

154. H2O transport via diffusion (periplasm) (H2Otpp)
   H2O [periplasm] <-> H2O [cytosol]
   Genes: ECP_0890 (can also be spontaneous)

155. H2s transport (periplasm) (H2St1pp)
   Hydrogen sulfide [cytosol] -> Hydrogen sulfide [periplasm]
   Genes: none (spontaneous)

156. Hydrogen transport diffusion (periplasm) (H2tpp)
   Hydrogen [periplasm] <-> Hydrogen [cytosol]
   Genes: none (spontaneous)

157. Hexanoate transport via proton symport, reversible (periplasm) (HEXt2rpp)
   H+ [periplasm] + Hexanoate (n-C6:0) [periplasm] <-> H+ [cytosol] + Hexanoate (n-C6:0) [cytosol]
   Genes: ECP_2267

158. L-histidine transport via ABC system (periplasm) (HISabcpp), EC 3.6.3.21
   ATP [cytosol] + H2O [cytosol] + L-Histidine [periplasm] -> ADP [cytosol] + H+ [cytosol] + L-Histidine [cytosol] + Phosphate [cytosol]
   Genes: ECP_2348 and ECP_2346 and ECP_2345 and ECP_2347

159. L-histidine reversible transport via proton symport (periplasm) (HISt2rpp)
   H+ [periplasm] + L-Histidine [periplasm] <-> H+ [cytosol] + L-Histidine [cytosol]
   Genes: ECP_0112

160. L-isoleucine transport via ABC system (periplasm) (ILEabcpp)
   ATP [cytosol] + H2O [cytosol] + L-Isoleucine [periplasm] -> ADP [cytosol] + H+ [cytosol] + L-Isoleucine [cytosol] + Phosphate [cytosol]
   Genes: ECP_3547 and ECP_3548 and ECP_3550 and ECP_3553 and ECP_3549

161. L-isoleucine reversible transport via proton symport (periplasm) (ILEt2rpp)
   H+ [periplasm] + L-Isoleucine [periplasm] <-> H+ [cytosol] + L-Isoleucine [cytosol]
   Genes: ECP_0460

162. L-homoserineserine efflux via proton symport (HOMt2pp)
   H+ [periplasm] + L-Homoserine [cytosol] -> H+ [cytosol] + L-Homoserine [periplasm]
   Genes: ECP_0827 or ECP_4018

163. Indole transport via proton symport, reversible (periplasm) (INDOLEt2rpp)
   H+ [periplasm] + Indole [periplasm] <-> H+ [cytosol] + Indole [cytosol]
   Genes: ECP_3249

164. Na+/myo-inositol symporter (periplasm) (INOSTt4pp)
   Myo-Inositol [periplasm] + Sodium [periplasm] -> Myo-Inositol [cytosol] + Sodium [cytosol]
   Genes: ECP_3884

165. Inosine transport in via proton symport (periplasm) (INSt2pp_copy1)
   H+ [periplasm] + Inosine [periplasm] -> H+ [cytosol] + Inosine [cytosol]
   Genes: ECP_2958

166. Inosine transport in via proton symport (periplasm) (INSt2pp_copy2)
   H+ [periplasm] + Inosine [periplasm] <-> H+ [cytosol] + Inosine [cytosol]
   Genes: ECP_2429

167. Isethionate transport via ABC system (periplasm) (ISETACabcpp)
   ATP [cytosol] + H2O [cytosol] + Isethionic acid [periplasm] -> ADP [cytosol] + H+ [cytosol] + Isethionic acid [cytosol] + Phosphate [cytosol]
   Genes: (tauA and ECP_0429 and ECP_0430) or (ECP_0948 and ECP_0945 and ECP_0946)